Relations of Homo sapiens thiosulfate(2-) in Recon X, through Pathway Commons
The pairs below are inferred automatically from reactions and complexes. Any citations are for those, not for the pair itself.

thiosulfate(2-) is produced from hydrogensulfite [PMID 1953758, 9070219]; thiocyanate [PMID 1953758, 9070219].
thiosulfate(2-) is used to produce hydrogensulfite [PMID 1953758, 9070219]; thiocyanate [PMID 1953758, 9070219].
thiosulfate(2-) reacts with hydrogen cyanide [PMID 1953758, 9070219].